A KEGG ortholog group

Functional classification:
  KEGG Orthology (KO) > Brite Hierarchies > Protein families: signaling and cellular processes > Cilium and associated proteins
  KEGG Orthology (KO) > Brite Hierarchies > Protein families: signaling and cellular processes > Ion channels
  Cilium and associated proteins > Motile cilia and associated proteins > Sperm associated proteins
  Ion channels > Voltage-gated cation channels > Calcium channel, sperm-associated (CatSper)

Name of this ortholog: cation channel sperm-associated protein subunit beta
KEGG ortholog K16893
Symbol: CATSPERB

Genes in model organisms:
  Homo sapiens (human): CATSPERB
  Mus musculus (house mouse): Catsperb
  Rattus norvegicus (rat): Catsperb

Cross-references:
  TC: 1.A.1.19.1 1.A.1.19.3

References:
  Liu J et al. CatSperbeta, a novel transmembrane protein in the CatSper channel complex. J Biol Chem 282:18945-52 (2007) PMID:17478420
